WP4350 (SBML model, repository egonw/lipidmaps-wp-curation)

Publication: PMID 20923771

This pathway is inspired by the Lipidmaps>Omega-3 and omega-6 fatty acids) [https://lipidmaps.org/pathway/pathways_maps]. Omega-3 and omega-6 FAs (Fatty acids) are important fats obtained from diet, and are both polyunsaturated (indicating many double bonds in the lipid tail).The position of the double bond is given in the name of the lipid, for example 22:2(13Z,16Z) means a tail length of 22 carbons, with 2 double bond. One double bond is at the 13 Carbon, the second on the 16th.This number is counted from the tail end of the lipid chain (indicating that the example lipid is a 22 - 16 = omega-6 FA).
[Label:c6613] Label cannot be part of reaction. Tranforming to Unknown [Label:b46e4] Label cannot be part of reaction. Tranforming to Unknown [Complex:a735b] Empty element is invalid [Complex:c17fd] Empty element is invalid [Complex:fee66] Empty element is invalid [Complex:e20f3] Empty element is invalid [Complex:b61ef] Empty element is invalid [Complex:bdb5d] Empty element is invalid


Species
- Acox1: symbol species_0; initial 0; GeneID 11430
- fbe09: symbol species_1; initial 0
- aeffb: symbol species_2; initial 0
- Acot2: symbol species_3; initial 0; GeneID 171210
- 24:5(6Z,9Z,12Z,15Z,18Z): symbol species_4; initial 0
- 24:6(6Z,9Z,12Z,15Z,18Z,21Z): symbol species_5; initial 0
- CoA(24:5(6Z,9Z,12Z,15Z,18Z)): symbol species_6; initial 0
- CoA(20:2(11Z,14Z)): symbol species_7; initial 0
- ffebe: symbol species_8; initial 0
- alpha-Linolenic acid: symbol species_9; initial 0
- 20:5(5Z,8Z,11Z,14Z,17Z): symbol species_10; initial 0
- Pla2g4b: symbol species_11; initial 0; GeneID 211429
- CoA(18:2(9Z,12Z)): symbol species_12; initial 0
- 22:4(7Z,10Z,13Z,16Z): symbol species_13; initial 0
- CoA(24:5(9Z,12Z,15Z,18Z,21Z)): symbol species_14; initial 0
- f1b1d: symbol species_15; initial 0
- Glycerophospholipids: symbol species_16; initial 0; CHEBI:37739
- From the diet: symbol species_17; initial 0
- 20:3(11Z,14Z,17Z): symbol species_18; initial 0. AKA 11,14,17-eicosatrienoic acid
- 24:4(9Z,12Z,15Z,18Z): symbol species_19; initial 0
- Acox1: symbol species_20; initial 0; GeneID 11430
- Fads1: symbol species_21; initial 0; GeneID 76267
- c4677: symbol species_22; initial 0
- DHA: symbol species_23; initial 0
- Fads2: symbol species_24; initial 0; GeneID 56473
- Pla2g5: symbol species_25; initial 0; GeneID 18784
- Acsl1: symbol species_26; initial 0; GeneID 14081
- Acls4: symbol species_27; initial 0; GeneID 50790
- CoA(20:3(8Z,11Z,14Z)): symbol species_28; initial 0
- Acox3: symbol species_29; initial 0; GeneID 80911
- CoA(24:6): symbol species_30; initial 0
- Linoleic acid: symbol species_31; initial 0
- Elovl5: symbol species_32; initial 0; GeneID 68801
- Elovl5: symbol species_33; initial 0; GeneID 68801
- Acot2: symbol species_34; initial 0; GeneID 171210
- CoA(22:2(13Z,16Z)): symbol species_35; initial 0
- CoA(20:3(11Z,14Z,17Z)): symbol species_36; initial 0
- Acot1: symbol species_37; initial 0; GeneID 26897
- b0d9f: symbol species_38; initial 0
- CoA(20:4(8Z,11Z,14Z,17Z)): symbol species_39; initial 0
- Acsl1: symbol species_40; initial 0; GeneID 14081
- Acox3: symbol species_41; initial 0; GeneID 80911
- Elovl2: symbol species_42; initial 0; GeneID 54326
- Bishomo-gamma-linolenic acid: symbol species_43; initial 0
- 24:5(9Z,12Z,15Z,18Z,21Z): symbol species_44; initial 0
- Elovl5: symbol species_45; initial 0; GeneID 68801
- Pla2g4a: symbol species_46; initial 0; GeneID 18783
- 20:2(11Z,14Z): symbol species_47; initial 0. aka 11,14-eicosadienoic acid
- CoA(18:3(9Z,12Z,15Z)): symbol species_48; initial 0
- gamma-Linolenic acid: symbol species_49; initial 0
- 22:5(7Z,10Z,13Z,16Z,19Z): symbol species_50; initial 0
- Pla2g6: symbol species_51; initial 0; GeneID 53357
- Acsl3: symbol species_52; initial 0; GeneID 74205
- 22:5(4Z,7Z,10Z,13Z,16Z): symbol species_53; initial 0
- Acot1: symbol species_54; initial 0; GeneID 26897
- ad6db: symbol species_55; initial 0
- Arachidonic acid: symbol species_56; initial 0
- Pla2g5: symbol species_57; initial 0; GeneID 18784
- ff01a: symbol species_58; initial 0
- CoA(22:4): symbol species_59; initial 0
- Acls3: symbol species_60; initial 0; GeneID 74205
- Elovl2: symbol species_61; initial 0; GeneID 54326
- a1678: symbol species_62; initial 0
- CoA(18:4(6Z,9Z,12Z,15Z)): symbol species_63; initial 0
- Pla2g6: symbol species_64; initial 0; GeneID 53357
- Pla2g4a: symbol species_65; initial 0; GeneID 18783
- 20:4(8Z,11Z,14Z,17Z): symbol species_66; initial 0
- 22:2(13Z,16Z): symbol species_67; initial 0. aka 13,16-docodadienoic acid
- CoA(20:5): symbol species_68; initial 0
- Arachidonoyl-CoA: symbol species_69; initial 0. aka CoA(20:4)
- CoA(22:5(7Z,10Z,13Z,16Z,19Z)): symbol species_70; initial 0
- Stearidonic acid: symbol species_71; initial 0. aka 5,8,11,14,17-eicosapentaenoic acid
- ee864: symbol species_72; initial 0
- CoA(24:4): symbol species_73; initial 0
- Elovl2: symbol species_74; initial 0; GeneID 54326
- Pla2g4b: symbol species_75; initial 0; GeneID 211429
- bd132: symbol species_76; initial 0
- CoA(22:6): symbol species_77; initial 0
- CoA(18:3(6Z,9Z,12Z)): symbol species_78; initial 0
- Acsl4: symbol species_79; initial 0; GeneID 50790
- CoA(22:5(4Z,7Z,10Z,13Z,16Z)): symbol species_80; initial 0

Reactions
1. aff94 (catalysis): CoA(22:5(7Z,10Z,13Z,16Z,19Z)) => CoA(22:6)
   Multistep process (as indicated in original LipidMaps PW)
2. e2b6c (biochemical reaction): Linoleic acid => CoA(18:2(9Z,12Z))
   catalyst: fbe09
3. e65e5 (biochemical reaction): alpha-Linolenic acid => CoA(18:3(9Z,12Z,15Z))
   catalyst: ad6db
4. dd00e (catalysis): CoA(22:4) => CoA(22:5(4Z,7Z,10Z,13Z,16Z))
   Multistep process (as indicated in original LipidMaps PW)
5. a9621 (biochemical reaction): Arachidonoyl-CoA => CoA(22:4)
   catalyst: ffebe
6. c39ac (biochemical reaction): CoA(18:3(6Z,9Z,12Z)) => gamma-Linolenic acid
   catalyst: b0d9f
7. c8907 (biochemical reaction): CoA(18:4(6Z,9Z,12Z,15Z)) => Stearidonic acid
8. a8890 (biochemical reaction): CoA(22:5(7Z,10Z,13Z,16Z,19Z)) => 22:5(7Z,10Z,13Z,16Z,19Z)
9. a51f3 (biochemical reaction): CoA(20:2(11Z,14Z)) => CoA(22:2(13Z,16Z))
   catalyst: ffebe
10. d1ebd (biochemical reaction): CoA(22:2(13Z,16Z)) => 22:2(13Z,16Z)
11. e4ae8 (biochemical reaction): CoA(24:5(6Z,9Z,12Z,15Z,18Z)) => CoA(22:5(4Z,7Z,10Z,13Z,16Z))
   catalyst: aeffb
12. c85b3 (biochemical reaction): CoA(20:4(8Z,11Z,14Z,17Z)) => CoA(20:5)
   catalyst: Fads1
13. b0080 (biochemical reaction): Arachidonoyl-CoA <=> Arachidonic acid
14. e30bb (biochemical reaction): CoA(18:2(9Z,12Z)) => CoA(20:2(11Z,14Z))
   catalyst: ffebe
15. c4216 (biochemical reaction): CoA(24:4) => CoA(24:5(6Z,9Z,12Z,15Z,18Z))
   catalyst: Fads2
16. c7161 (biochemical reaction): CoA(22:5(7Z,10Z,13Z,16Z,19Z)) => CoA(24:5(9Z,12Z,15Z,18Z,21Z))
   catalyst: bd132
17. bc2ad (biochemical reaction): Glycerophospholipids => Linoleic acid
   catalyst: a1678
18. e1435 (catalysis): From the diet => alpha-Linolenic acid
19. cdbd3 (biochemical reaction): CoA(20:5) => 20:5(5Z,8Z,11Z,14Z,17Z)
   catalyst: ee864
20. c470e (biochemical reaction): CoA(24:6) => 24:6(6Z,9Z,12Z,15Z,18Z,21Z)
21. ca794 (biochemical reaction): CoA(20:4(8Z,11Z,14Z,17Z)) => 20:4(8Z,11Z,14Z,17Z)
22. a902e (biochemical reaction): CoA(20:3(8Z,11Z,14Z)) => Arachidonoyl-CoA
   catalyst: Fads1
23. c2fd9 (biochemical reaction): CoA(18:3(6Z,9Z,12Z)) => CoA(20:3(8Z,11Z,14Z))
   catalyst: ffebe
24. dd787 (biochemical reaction): CoA(24:4) => 24:4(9Z,12Z,15Z,18Z)
25. be6a7 (biochemical reaction): CoA(22:6) => DHA
26. e3537 (biochemical reaction): CoA(18:4(6Z,9Z,12Z,15Z)) => CoA(20:4(8Z,11Z,14Z,17Z))
   catalyst: f1b1d
27. d2cf3 (catalysis): From the diet => Linoleic acid
28. e5543 (biochemical reaction): Glycerophospholipids => alpha-Linolenic acid
   catalyst: c4677
29. ff275 (biochemical reaction): CoA(20:3(11Z,14Z,17Z)) => 20:3(11Z,14Z,17Z)
30. aa21a (biochemical reaction): CoA(24:6) => CoA(22:6)
   catalyst: ff01a
31. fb252 (biochemical reaction): CoA(24:5(9Z,12Z,15Z,18Z,21Z)) => 24:5(9Z,12Z,15Z,18Z,21Z)
32. d3ba6 (biochemical reaction): CoA(22:5(4Z,7Z,10Z,13Z,16Z)) => 22:5(4Z,7Z,10Z,13Z,16Z)
33. f15fa (biochemical reaction): CoA(20:3(8Z,11Z,14Z)) => Bishomo-gamma-linolenic acid
34. c3937 (biochemical reaction): CoA(24:5(6Z,9Z,12Z,15Z,18Z)) => 24:5(6Z,9Z,12Z,15Z,18Z)
35. c5138 (biochemical reaction): CoA(18:3(9Z,12Z,15Z)) => CoA(18:4(6Z,9Z,12Z,15Z))
   catalyst: Fads2
36. c8456 (biochemical reaction): CoA(20:3(11Z,14Z,17Z)) => CoA(20:4(8Z,11Z,14Z,17Z))
   catalyst: Fads2
37. a47d9 (biochemical reaction): CoA(22:4) => CoA(24:4)
   catalyst: ffebe
38. ee1da (catalysis): CoA(18:3(9Z,12Z,15Z)) => CoA(20:3(11Z,14Z,17Z))
   Multistep process (as indicated in original LipidMaps PW)
39. d2185 (biochemical reaction): Glycerophospholipids => Arachidonic acid
   catalyst: a1678
40. f77de (biochemical reaction): CoA(24:5(9Z,12Z,15Z,18Z,21Z)) => CoA(24:6)
   catalyst: Fads2
41. e03f1 (biochemical reaction): CoA(18:2(9Z,12Z)) => CoA(18:3(6Z,9Z,12Z))
   catalyst: Fads2
42. f6d41 (biochemical reaction): CoA(20:5) => CoA(22:5(7Z,10Z,13Z,16Z,19Z))
   catalyst: bd132
43. f36f2 (biochemical reaction): CoA(22:4) => 22:4(7Z,10Z,13Z,16Z)
44. c44a3 (biochemical reaction): CoA(20:2(11Z,14Z)) => 20:2(11Z,14Z)